A KEGG ortholog group

[Functional classification]
* KEGG Orthology (KO) > Not Included in Pathway or Brite > Unclassified: signaling and cellular processes > Cell growth

The ortholog described above: sigma-E controlled sporulation protein
KEGG ortholog K06437
Symbol: yknT

[Genes in model organisms]
* Bacillus subtilis subsp. subtilis 168: yknT
